TP53TG3: innate immunity interactions
Curated in InnateDB. Organism: Homo sapiens.

TP53TG3 interacts with ELAVL1 (physical association; TP53TG3 rna). anti bait coimmunoprecipitation, epithelial cell, cervical cancer cell line, PMID 19322201